Curated chemical-gene interactions, Comparative Toxicogenomics Database
Organism: Rattus norvegicus

The compound results in decreased phosphorylation of protein:
- Akt1, Mapk1, Mapk3 (PMID 27645309)

The compound results in increased expression of protein:
- Dusp1, Rasd1 (PMID 27645309)

The compound affects the localization of protein:
- Nr3c1 (PMID 27645309)

Effects on cell and tissue processes:
- the compound results in increased cellular response to DNA damage stimulus, in Pancreas, Cell Line (PMID 27645309)

Compound: polygodial (MeSH C034380)
